Organism: Homo sapiens
Source: CORUM
Cell line: MCF-7 cells
Purification: electrophoretic mobility supershift assay
Reference: PMID 12096339

Subunits (3):
- CCNA2 (cyclin A2): Cyclin-A2
- E2F4 (E2F transcription factor 4): Transcription factor E2F4
- RBL1 (RB transcriptional corepressor like 1): Retinoblastoma-like protein 1

Complex: E2F4-p107-cyclinA complex
In proliferating MCF-7 cells the complex contains mostly cyclin A. After overexpression of cyclin E most of the complexes contain cyclin E.
Functions: G1/S transition of mitotic cell cycle; nucleus
